# Posterior column ataxia with retinitis pigmentosa
KEGG disease H01036
Category: Nervous system disease

Posterior column ataxia with retinitis pigmentosa (PCARP) is an autosomal recessive, childhood onset neurodegenerative disorder characterized by sensory ataxia and retinitis pigmentosa. It has been reported that PCARP is caused by mutations in FLVCR1, a gene encoding a heme-transporter protein.

[Genes]
  FLVCR1 (FLVCR choline and heme transporter 1)

[Classification]
  Human diseases in ICD-11 classification > 08 Diseases of the nervous system > Movement disorders > 8A03  Ataxic disorders

[Cross-references]
  ICD-11: 8A03.1Y
  MeSH: C536343
  OMIM: 609033

[References]
  Ishiura H et al. Posterior column ataxia with retinitis pigmentosa in a Japanese family with a novel mutation in FLVCR1. Neurogenetics 12:117-21 (2011) doi:10.1007/s10048-010-0271-4
